Hydrogen sulfide biosynthesis in Sulfurimonas denitrificans (strain ATCC 33889 / DSM 1251) (Thiomicrospira denitrificans (strain ATCC 33889 / DSM 1251))

Class: Sulfur metabolism

Sub-pathway: sulfite from sulfate
Step 1 of 3: Sulfate adenylyltransferase subunit 2, gene cysD (Suden_0157), UniProt Q30U93, EC 2.7.7.4
  sulfate + ATP + H(+) = adenosine 5'-phosphosulfate + diphosphate [RHEA:18133]
  Function: With CysN forms the ATP sulfurylase (ATPS) that catalyzes the adenylation of sulfate producing adenosine 5'-phosphosulfate (APS) and diphosphate, the first enzymatic step in sulfur assimilation pathway. APS synthesis involves the formation of a high-energy phosphoric-sulfuric acid anhydride bond driven by GTP hydrolysis by CysN coupled to ATP hydrolysis by CysD.
  Evidence for the pathway: by sequence model
